# Phosphatidylcholine Biosynthesis PC(13M5/9M5) (SMP0030312, PW031194)

Organism: Homo sapiens
Category: Metabolite Pathway / Metabolic

## Summary
Phosphatidylcholines (PC) are a class of phospholipids that incorporate a phosphocholine headgroup into a diacylglycerol backbone. They are the most abundant phospholipid in eukaryotic cell membranes and has both structural and signalling roles. In eukaryotes, there exist two phosphatidylcholine biosynthesis pathways: the Kennedy pathway and the methylation pathway. The Kennedy pathway begins with the direct phosphorylation of free choline into phosphocholine followed by conversion into CDP-choline and subsequently phosphatidylcholine. It is the major synthesis route in animals. The methylation pathway involves the 3 successive methylations of phosphatidylethanolamine to form phosphatidylcholine. The first reaction of the Kennedy pathway involves the cytosol-localized enzyme choline/ethanolamine kinase catalyzing the conversion of choline into phosphocholine. Second, choline-phosphate cytidylyltransferase, localized to the endoplasmic reticulum membrane, catalyzes the conversion of phosphocholine to CDP-choline. Last, choline/ethanolaminephosphotransferase catalyzes phosphatidylcholine biosynthesis from CDP-choline. It requires either magnesium or manganese ions as cofactors. A parallel Kennedy pathway forms phosphatidylethanolamine from ethanolamine - the only difference being a different enzyme, ethanolamine-phosphate cytidylyltransferase, catalyzing the second step. Phosphatidylethanolamine is also synthesized from phosphatidylserine in the mitochondrial membrane by phosphatidylserine decarboxylase. Phosphatidylethanolamine funnels into the methylation pathway in which phosphatidylethanolamine N-methyltransferase (PEMT) then catalyzes three sequential N-methylation steps to convert phosphatidylethanolamine to phosphatidylcholine. PEMT uses S-adenosyl-L-methionine as a methyl donor.

## Proteins
Phosphatidylethanolamine N-methyltransferase (PEMT, Q9UBM1); Phosphatidylserine decarboxylase proenzyme (PISD, Q9UG56); Ethanolamine-phosphate cytidylyltransferase (PCYT2, Q99447); Choline/ethanolaminephosphotransferase 1 (CEPT1, Q9Y6K0); Choline kinase alpha (CHKA, P35790); Choline-phosphate cytidylyltransferase A (PCYT1A, P49585)

## Metabolites
Adenosine diphosphate; Adenosine triphosphate; CDP-Choline; CDP-Ethanolamine; Carbon dioxide; Choline; Cytidine monophosphate; Cytidine triphosphate; DG(13M5/9M5/0:0); Ethanolamine; Hydrogen Ion; O-Phosphoethanolamine; PC(13M5/9M5); PE(13M5/9M5); PE-NMe(13M5/9M5); PE-NMe2(13M5/9M5); PS(13M5/9M5); Phosphorylcholine; Pyrophosphate; S-Adenosylhomocysteine; S-Adenosylmethionine

## Reactions
1. PS(13M5/9M5) => PE(13M5/9M5) + Carbon dioxide; enzyme: Phosphatidylserine decarboxylase proenzyme (PISD)
2. PE(13M5/9M5) + S-Adenosylmethionine => S-Adenosylhomocysteine + PE-NMe(13M5/9M5); enzyme: Phosphatidylethanolamine N-methyltransferase (PEMT)
3. PE-NMe(13M5/9M5) + S-Adenosylmethionine => S-Adenosylhomocysteine + PE-NMe2(13M5/9M5); enzyme: Phosphatidylethanolamine N-methyltransferase (PEMT); EC 2.1.1.71
4. PE-NMe2(13M5/9M5) + S-Adenosylmethionine => PC(13M5/9M5) + S-Adenosylhomocysteine; enzyme: Phosphatidylethanolamine N-methyltransferase (PEMT); EC 2.1.1.71
5. Ethanolamine + Adenosine triphosphate => Adenosine diphosphate + Hydrogen Ion + O-Phosphoethanolamine; enzyme: Choline kinase alpha (CHKA); EC 2.7.1.82
6. Cytidine triphosphate + O-Phosphoethanolamine => CDP-Ethanolamine + Pyrophosphate; enzyme: Ethanolamine-phosphate cytidylyltransferase (PCYT2); EC 2.7.7.14
7. DG(13M5/9M5/0:0) + CDP-Ethanolamine => Cytidine monophosphate + PE(13M5/9M5); enzyme: Choline/ethanolaminephosphotransferase 1 (CEPT1)
8. Choline + Adenosine triphosphate => Adenosine diphosphate + Phosphorylcholine; enzyme: Choline kinase alpha (CHKA)
9. Cytidine triphosphate + Phosphorylcholine => CDP-Choline + Pyrophosphate; enzyme: Choline-phosphate cytidylyltransferase A (PCYT1A); EC 2.7.7.15
10. DG(13M5/9M5/0:0) + CDP-Choline => Cytidine monophosphate + PC(13M5/9M5) + Hydrogen Ion; enzyme: Choline/ethanolaminephosphotransferase 1 (CEPT1)

## References
PMID 19915674, PMID 22791820, PMID 10893425, PMID 24387990, PMID 24387991, PMID 7918629, PMID 9083101, PMID 14702039